MNXR162926: DTDP-4-dehydrorhamnose 3,5-epimerase

Reaction: DTDP-4-oxo-6-deoxy-D-glucose (MNXM1091945) = DTDP-4-dehydro-beta-L-rhamnose (MNXM1092932)
Not balanced or not checked.
Compounds:
- DTDP-4-oxo-6-deoxy-D-glucose (MNXM1091945; biggM:46dd4odtdpglc)
- DTDP-4-dehydro-beta-L-rhamnose (MNXM1092932; biggM:dtdprham)

The same reaction in each source database:
- BiGG TDPDRE_1 (DTDP-4-dehydrorhamnose 3,5-epimerase): DTDP-4-dehydro-beta-L-rhamnose = DTDP-4-oxo-6-deoxy-D-glucose
